Relations of Homo sapiens ARB2A in Comparative Toxicogenomics Database, through Pathway Commons
This database curates links between chemicals and genes. Its gene-to-gene pairs are inferred by rule, often only because both genes are linked to the same chemical, so the cited papers may not show a direct effect.

ARB2A changes the state of MAPK1 [PMID 36706893]; MAPK3 [PMID 36706893].
ARB2A controls expression of CPE [PMID 36706893]; MMP9 [PMID 36706893].
ARB2A has its expression controlled by NOG [PMID 27188386].
ARB2A is affected by FR900359 [PMID 37730182]; N(alpha)-methyl-L-tryptophan [PMID 31054353]; O-methyleugenol [PMID 32234424]; aflatoxin B1 [PMID 19770486, 21641981, 27153756]; aflatoxin M1 [PMID 30928695]; aristolochic acid A [PMID 33212167]; atrazine [PMID 22378314]; benzo[a]pyrene [PMID 19770486, 20064835, 20106945, 21632981, 21715664, 22316170 and 2 more]; benzo[a]pyrene diol epoxide I [PMID 26238291]; bis(2-chloroethyl) sulfide [PMID 25102026]; butanal [PMID 26079696]; chitosan [PMID 36706893]; copper(II) sulfate [PMID 19549813]; cyclosporin A [PMID 25562108]; dorsomorphin [PMID 27188386]; doxorubicin [PMID 29803840]; formaldehyde [PMID 23649840]; geldanamycin [PMID 26705709]; mercury dichloride [PMID 27188386]; paracetamol [PMID 26690555]; potassium chromate [PMID 22714537]; silicon dioxide [PMID 25895662]; temozolomide [PMID 31758290]; thimerosal [PMID 27188386]; trichostatin A [PMID 26272509, 27188386].
ARB2A is affected by urethane [PMID 28818685]; valproic acid [PMID 23179753, 24935251, 25979313]; vorinostat [PMID 27188386].